Ligand: ITGA7
Organism: Homo sapiens
Protein name: Integrin alpha-7

Receptors in cell-cell communication lists:
CD151 (CD151 antigen): listed by Cellinker (via LIANA)